mrp-2, Protein MRP-2 (Caenorhabditis elegans)
=============================================

Lipid-related gene in the LIPID MAPS Proteome Database (LMP008307). Gene ID 180408. UniProt Q20943.

Synonyms: CELE_F57C12.4
GO function: ATP binding (IEA); ATPase activity, coupled to transmembrane movement of substances (IEA)
GO component: integral component of membrane (IEA)
Domains: AAA+ ATPase domain; ABC transporter type 1, transmembrane domain; ABC transporter, conserved site; ABC_transporter-like; Multi drug resistance-associated protein; P-loop containing nucleoside triphosphate hydrolase